Organism: Chloroflexus aggregans (strain MD-66 / DSM 9485)

Member: Phosphatidylglycerol--prolipoprotein diacylglyceryl transferase, gene lgt (Cagg_2864), UniProt B8G5Z3, EC 2.5.1.145
  L-cysteinyl-[prolipoprotein] + a 1,2-diacyl-sn-glycero-3-phospho-(1'-sn-glycerol) = an S-1,2-diacyl-sn-glyceryl-L-cysteinyl-[prolipoprotein] + sn-glycerol 1-phosphate + H(+) [RHEA:56712]
  Location: Cell membrane; Multi-pass membrane protein
  Evidence for the pathway: by sequence model

Pathway: lipoprotein biosynthesis (diacylglyceryl transfer) (protein modification) in Chloroflexus aggregans (strain MD-66 / DSM 9485).
